A drug

Properties:
  Formula: C19H24N2O4
  Exact mass: 344.1736
  Mol weight: 344.40

Efficacy:
  Bronchodilator, beta2-Adrenergic receptor agonist

Targets:
  ADRB2

Pathways of the targets:
  Calcium signaling pathway (hsa04020)
  cAMP signaling pathway (hsa04024)
  Neuroactive ligand-receptor interaction (hsa04080)

Metabolism:
  Enzyme: UGT

Class:
  Cardiovascular agent
  DG01456  Adrenergic receptor agonist
  DG01455  beta-Adrenergic receptor agonist
  DG01452  beta2-Adrenergic receptor agonist
  Metabolizing enzyme substrate
  DG02924  UGT substrate

Name of this drug: Formoterol (INN)
KEGG drug D07990
Also called: Oxis (TN)

Classification:
  Anatomical Therapeutic Chemical (ATC) classification > R RESPIRATORY SYSTEM > R03 DRUGS FOR OBSTRUCTIVE AIRWAY DISEASES > R03A ADRENERGICS, INHALANTS > R03AC Selective beta-2-adrenoreceptor agonists > R03AC13 Formoterol
  Anatomical Therapeutic Chemical (ATC) classification > R RESPIRATORY SYSTEM > R03 DRUGS FOR OBSTRUCTIVE AIRWAY DISEASES > R03C ADRENERGICS FOR SYSTEMIC USE > R03CC Selective beta-2-adrenoreceptor agonists > R03CC15 Formoterol
  Drug groups > Cardiovascular agent > DG01456  Adrenergic receptor agonist > DG01455  beta-Adrenergic receptor agonist > DG01452  beta2-Adrenergic receptor agonist > DG01052  Formoterol
  Drug groups > Metabolizing enzyme substrate > DG02924  UGT substrate > DG01052  Formoterol
  Target-based classification of drugs > G Protein-coupled receptors > Rhodopsin family > Adrenaline > ADRB2
  Drug metabolizing enzymes and transporters [br08309.html] > Drug metabolizing enzymes

Comment:
  Phenethylamine derivative
  Same as: C07805
  ATC code: R03AC13 R03CC15
  Chemical structure group: DG01052
  Product (DG01052): D01373<US> D05277<JP/US>
  Product (mixture): D11036<JP/US>

Cross-references:
  CAS: 73573-87-2
  PubChem: 96024684
  ChEBI: 5147 63082
  LigandBox: D07990
  NIKKAJI: J252.815K
